Regulated operon: yhbF
Organism: Bacillus subtilis 168
Source: DBTBS 4.1

Genes
Genes Synonyms Direction Genome position Function COG ID
yhbF yzdB + 972099..972806 COG1664M

Operon evidence: Genome analysis
Reference: Fischer C, et al. (1996)

Promoters

No Data

Terminator

Terminator sequence Absolute position Position from stop codon Free energy [kcal/mol] Downstream of
AAAAAGGGTGCTCTTTCAGGAGCACCCTTTTTTATTCTTTTC
     >>>>>>>>>    <<<<<<<<<
972830..972851
24..45
-18.5
yhbF
